Reaction: 2-hexenal (MNXM1369479) + H(+) (MNXM1) + NADPH (MNXM738702) = NADP(+) (MNXM5) + hexanal (MNXM8718)
Mass and charge balanced.
Compounds:
- 2-hexenal (MNXM1369479; chebi:19591), C6H10O, charge 0, SMILES CCCC=CC=O
- H(+) (MNXM1; mnx:PROTON), H, charge 1, SMILES [H+]
- NADPH (MNXM738702; chebi:57783), C21H26N7O17P3, charge -4, SMILES NC(=O)C1=CN([C@@H]2O[C@H](COP(=O)([O-])OP(=O)([O-])OC[C@H]3O[C@@H](N4C=NC5=C4N=CN=C5N)[C@H](OP(=O)([O-])[O-])[C@@H]3O)[C@@H](O)[C@H]2O)C=CC1
- NADP(+) (MNXM5; chebi:58349), C21H25N7O17P3, charge -3, SMILES NC(=O)C1=CC=C[N+]([C@@H]2O[C@H](COP(=O)([O-])OP(=O)([O-])OC[C@H]3O[C@@H](N4C=NC5=C4N=CN=C5N)[C@H](OP(=O)([O-])[O-])[C@@H]3O)[C@@H](O)[C@H]2O)=C1
- hexanal (MNXM8718; chebi:88528), C6H12O, charge 0, SMILES CCCCCC=O

The same reaction in each source database:
- SABIO-RK: H+ + NADPH + trans-2-Hexenal = NADP+ + Hexanal

Names: NADPH dehydrogenase
EC numbers: 1.6.99.1 (NADPH dehydrogenase)
Source identifiers: SABIO-RK 7133
MetaNetX MNXR197571
